EC 1.14.14.150: costunolide synthase

Reaction catalysed:
- germacra-1(10),4,11(13)-trien-12-oate + reduced [NADPH--hemoprotein reductase] + O2 = (+)-costunolide + oxidized [NADPH--hemoprotein reductase] + 2 H2O
Other names: CYP71BL2
Comments:
- A cytochrome P450 (heme-thiolate) protein from chicory plants.
- The enzyme hydroxylates carbon C-6 of germacra-1(10),4,11(13)-trien-12-oate to give 6alpha-hydroxygermacra-1(10),4,11(13)-trien-12-oate, which spontaneously cyclises to form the lactone ring.
- Formerly EC 1.14.13.120.
Class: Oxidoreductases (EC 1.-.-.-) > Acting on paired donors, with incorporation or reduction of molecular oxygen. The oxygen incorporated need not be derived from O2 (EC 1.14.-.-) > With reduced flavin or flavoprotein as one donor, and incorporation of one atom of oxygen (EC 1.14.14.-)
Rhea reactions: germacra-1(10),4,11(13)-trien-12-oate + reduced [NADPH--hemoprotein reductase] + O2 = (+)-costunolide + oxidized [NADPH--hemoprotein reductase] + 2 H2O (RHEA:28230)
Cofactors recorded on its proteins: heme (3)
Pathways recorded on its proteins:
- Secondary metabolite biosynthesis; terpenoid biosynthesis (2)

Swiss-Prot proteins (3 in 3 organisms):
- Cichorium intybus (Chicory): CYP71BL3 (G3GBK0)
- Lactuca sativa (Garden lettuce): CYP71BL2 (F8S1I0)
- Tanacetum parthenium (Feverfew) (Matricaria parthenium): CYP71BL2 (X2JE85)
